RHEA:55632: 1,2-dioctanoyl-sn-glycero-3-phospho-(1D-myo-inositol-4,5-bisphosphate) + ATP = 1,2-dioctanoyl-sn-glycero-3-phospho-(1D-myo-inositol-3,4,5-trisphosphate) + ADP + H(+)

Left side:
- 1,2-dioctanoyl-sn-glycero-3-phospho-(1D-myo-inositol-4,5-bisphosphate) [1,2-dioctanoyl-sn-glycero-3-phospho-(1D-myo-inositol-4,5-bisphosphate)(5−)]: CHEBI:83419; formula C25H44O19P3, charge -5; SMILES CCCCCCCC(=O)OC[C@H](COP(=O)([O-])O[C@@H]1[C@H](O)[C@H](O)[C@@H](OP(=O)([O-])[O-])[C@H](OP(=O)([O-])[O-])[C@H]1O)OC(=O)CCCCCCC
- ATP [ATP(4−)]: CHEBI:30616; formula C10H12N5O13P3, charge -4; SMILES Nc1ncnc2c1ncn2[C@@H]1O[C@H](COP(=O)([O-])OP(=O)([O-])OP(=O)([O-])[O-])[C@@H](O)[C@H]1O
Right side:
- 1,2-dioctanoyl-sn-glycero-3-phospho-(1D-myo-inositol-3,4,5-trisphosphate) [1,2-dioctanoyl-sn-glycero-3-phospho-(1D-myo-inositol-3,4,5-trisphosphate)(7−)]: CHEBI:83416; formula C25H43O22P4, charge -7; SMILES CCCCCCCC(=O)OC[C@H](COP(=O)([O-])O[C@H]1[C@H](O)[C@@H](OP(=O)([O-])[O-])[C@H](OP(=O)([O-])[O-])[C@@H](OP(=O)([O-])[O-])[C@H]1O)OC(=O)CCCCCCC
- ADP [ADP(3−)]: CHEBI:456216; formula C10H12N5O10P2, charge -3; SMILES Nc1ncnc2c1ncn2[C@@H]1O[C@H](COP(=O)([O-])OP(=O)([O-])[O-])[C@@H](O)[C@H]1O
- H(+) [hydron]: CHEBI:15378; formula H, charge 1; SMILES [H+]
Reaction SMILES (left to right): CCCCCCCC(=O)OC[C@H](COP(=O)([O-])O[C@@H]1[C@H](O)[C@H](O)[C@@H](OP(=O)([O-])[O-])[C@H](OP(=O)([O-])[O-])[C@H]1O)OC(=O)CCCCCCC.NC1=NC=NC2=C1N=CN2[C@@H]1O[C@H](COP(=O)([O-])OP(=O)([O-])OP(=O)([O-])[O-])[C@@H](O)[C@H]1O>>CCCCCCCC(=O)OC[C@H](COP(=O)([O-])O[C@H]1[C@H](O)[C@@H](OP(=O)([O-])[O-])[C@H](OP(=O)([O-])[O-])[C@@H](OP(=O)([O-])[O-])[C@H]1O)OC(=O)CCCCCCC.NC1=NC=NC2=C1N=CN2[C@@H]1O[C@H](COP(=O)([O-])OP(=O)([O-])[O-])[C@@H](O)[C@H]1O.[H+]
Status: approved, chemically balanced.
Gene Ontology function: GO:0046934 1-phosphatidylinositol-4,5-bisphosphate 3-kinase activity
Specific form of: a 1,2-diacyl-sn-glycero-3-phospho-(1D-myo-inositol-4,5-bisphosphate) + ATP = a 1,2-diacyl-sn-glycero-3-phospho-(1D-myo-inositol-3,4,5-trisphosphate) + ADP + H(+) (RHEA:21292)

Enzymes curated in Swiss-Prot (4 proteins, 4 organisms):
- Homo sapiens (Human): PIK3CA, Phosphatidylinositol 4,5-bisphosphate 3-kinase catalytic subunit alpha isoform (P42336; physiological direction left-to-right; experimental; PMID:28676499)
- Bos taurus (Bovine): PIK3CA, Phosphatidylinositol 4,5-bisphosphate 3-kinase catalytic subunit alpha isoform (P32871; physiological direction left-to-right; by similarity)
- Mus musculus (Mouse): Pik3ca, Phosphatidylinositol 4,5-bisphosphate 3-kinase catalytic subunit alpha isoform (P42337; physiological direction left-to-right; by similarity)
- Rattus norvegicus (Rat): Pik3ca, Phosphatidylinositol 4,5-bisphosphate 3-kinase catalytic subunit alpha isoform (A0A0G2K344; physiological direction left-to-right; by similarity)

Literature: PMID:28676499
